vicriviroc
organism not stated, Comparative Toxicogenomics Database, MeSH C486781

Vicriviroc results in decreased activity of protein:
- CCR5 (PMID 15644495)

Interactions in context:
- vicriviroc binds to and results in decreased activity of CCR5 protein (PMID 21539377)
